Regulator: apixaban
Type: chemical
Organism: Homo sapiens
Identifier: CHEBI:72296

Targets:
- apixaban (chemical) down-regulates F10 by chemical inhibition. Other